Pathway: protoporphyrin-IX biosynthesis
Organism: Prochlorococcus marinus (strain MIT 9211)

Class: Porphyrin-containing compound metabolism

Sub-pathway: 5-aminolevulinate from L-glutamyl-tRNA(Glu)
Step 1 of 2: Glutamyl-tRNA reductase, gene hemA (P9211_09941), UniProt A9BAR3, EC 1.2.1.70
  (S)-4-amino-5-oxopentanoate + tRNA(Glu) + NADP(+) = L-glutamyl-tRNA(Glu) + NADPH + H(+) [RHEA:12344]
  Function: Catalyzes the NADPH-dependent reduction of glutamyl-tRNA(Glu) to glutamate 1-semialdehyde (GSA).
  Evidence for the pathway: by sequence model
Step 2 of 2: Glutamate-1-semialdehyde 2,1-aminomutase, gene hemL (P9211_04841), UniProt A9BEA5, EC 5.4.3.8
  (S)-4-amino-5-oxopentanoate = 5-aminolevulinate [RHEA:14265]
  Cofactors: pyridoxal 5'-phosphate
  Location: Cytoplasm
  Evidence for the pathway: by sequence model

Sub-pathway: coproporphyrinogen-III from 5-aminolevulinate
Step 2 of 4: Porphobilinogen deaminase, gene hemC (P9211_04951), UniProt A9BEB6, EC 2.5.1.61
  4 porphobilinogen + H2O = hydroxymethylbilane + 4 NH4(+) [RHEA:13185]
  Cofactors: dipyrromethane
  Evidence for the pathway: by sequence model
Step 4 of 4: Uroporphyrinogen decarboxylase, gene hemE (P9211_10691), UniProt A9BAY8, EC 4.1.1.37
  uroporphyrinogen III + 4 H(+) = coproporphyrinogen III + 4 CO2 [RHEA:19865]
  Location: Cytoplasm
  Evidence for the pathway: by sequence model
